2 sucrose = 6-kestotriose + beta-D-glucose
Rhea reaction RHEA:33251

Left side:
- 2 x sucrose: CHEBI:17992; formula C12H22O11, charge 0; SMILES OC[C@H]1O[C@@](CO)(O[C@H]2O[C@H](CO)[C@@H](O)[C@H](O)[C@H]2O)[C@@H](O)[C@@H]1O
Right side:
- 6-kestotriose: CHEBI:64833; formula C18H32O16, charge 0; SMILES OC[C@H]1O[C@@](CO)(OC[C@H]2O[C@@](CO)(O[C@H]3O[C@H](CO)[C@@H](O)[C@H](O)[C@H]3O)[C@@H](O)[C@@H]2O)[C@@H](O)[C@@H]1O
- beta-D-glucose [β-D-glucose]: CHEBI:15903; formula C6H12O6, charge 0; SMILES OC[C@H]1O[C@@H](O)[C@H](O)[C@@H](O)[C@@H]1O
Reaction SMILES (left to right): OC[C@H]1O[C@@](CO)(O[C@H]2O[C@H](CO)[C@@H](O)[C@H](O)[C@H]2O)[C@@H](O)[C@@H]1O.OC[C@H]1O[C@@](CO)(O[C@H]2O[C@H](CO)[C@@H](O)[C@H](O)[C@H]2O)[C@@H](O)[C@@H]1O>>OC[C@H]1O[C@@](CO)(OC[C@H]2O[C@@](CO)(O[C@H]3O[C@H](CO)[C@@H](O)[C@H](O)[C@H]3O)[C@@H](O)[C@@H]2O)[C@@H](O)[C@@H]1O.OC[C@H]1O[C@@H](O)[C@H](O)[C@@H](O)[C@@H]1O
Status: approved, chemically balanced.
Cross-references: MetaCyc RXN-1803
